Curated chemical-gene interactions, Comparative Toxicogenomics Database
Organism: Mustela putorius

Effects on cell and tissue processes:
- the compound results in increased glucuronosyltransferase activity, in Plasma (PMID 12133237)
- the compound results in increased glutathione transferase activity, in Plasma (PMID 12133237)

Compound: bisphenol A (MeSH C006780)
